Arabinoxylan (cpd22387) in ModelSEED biochemistry

formula C35H56O29R2, charge 0; SMILES *O[C@@H]1OC[C@@H](O[C@@H]2OC[C@@H](O[C@@H]3OC[C@@H](O[C@@H]4OC[C@@H](O*)[C@H](O)[C@H]4O)[C@H](O[C@@H]4O[C@@H](CO)[C@H](O)[C@H]4O)[C@H]3O[C@@H]3O[C@@H](CO)[C@H](O)[C@H]3O)[C@H](O)[C@H]2O)[C@H](O[C@@H]2O[C@@H](CO)[C@H](O)[C@H]2O)[C@H]1O

Synonyms: AX; an arabinoxylan

MetaCyc Arabinoxylan

Formed in:
- 1-4-beta-Xylan + UDP-L-ARABINOSE <=> UDP + Arabinoxylan (rxn25365, EC 2.4.2.-)
- UDP-L-arabinose + 1-4-beta-Xylan <=> UDP + Arabinoxylan (rxn45177)
Consumed in:
- H2O + Arabinoxylan <=> L-Arabinofuranose + 1-4-beta-Xylan (rxn57258)
- H2O + Arabinoxylan <=> beta-D-xylosyl-(1->4)-[alpha-L-arabinosyl-(1->3)]-beta-D-xylosyl-(1->4)-D-xylose (rxn59309)
- H2O + Arabinoxylan <=> alpha-L-arabinosyl-(1->2)-beta-D-xylosyl-(1->4)-D-xylose (rxn60488)